Organism: Homo sapiens

Complexes listed under this subunit:
[this subunit] x2 [PDB; PDB:6qvs, PDB:6qvt]

Subunit: ST6GAL1